Organism: Buchnera aphidicola subsp. Acyrthosiphon pisum (strain APS) (Acyrthosiphon pisum symbiotic bacterium)

Member: Lipoprotein signal peptidase, gene lspA (BU148), UniProt P57248, EC 3.4.23.36
  Release of signal peptides from bacterial membrane prolipoproteins. Hydrolyzes -Xaa-Yaa-Zaa-|-(S,diacylglyceryl)Cys-, in which Xaa is hydrophobic (preferably Leu), and Yaa (Ala or Ser) and Zaa (Gly or Ala) have small, neutral side chains.
  Location: Cell inner membrane; Multi-pass membrane protein
  Evidence for the pathway: by sequence model

Pathway: lipoprotein biosynthesis (signal peptide cleavage) (protein modification) in Buchnera aphidicola subsp. Acyrthosiphon pisum (strain APS) (Acyrthosiphon pisum symbiotic bacterium).
